Mlf1 (MGI:MGI:1341819)
GO-CAM causal activity model. Organism: Mus musculus.

Annotated activities:
- Mlf1 has protein binding; input Cenpu [PMID 15116101]
Other statements:
- Mlf1 (located in cytoplasm) [PMID 25446099]
- Mlf1 (located in motile cilium (part of trachea; part of multiciliated epithelial cell)) [PMID 23300604]
- Mlf1 (located in non-motile cilium (part of fibroblast)) [PMID 23300604]